MNXR102336: Exchange of 1-Phosphatidyl-1D-Myo-Inositol

Reaction: Phosphatidylinositol (homo sapiens) [side 1] = Phosphatidylinositol (homo sapiens) [side 2]
Mass and charge balanced. Transport between compartments.
Compounds:
- Phosphatidylinositol (homo sapiens) (MNXM1104079; biggM:pail_hs), C11H16O13P*2, charge -1, SMILES [*]C(=O)OC[C@H](COP(=O)([O-])O[C@@H]1[C@H](O)[C@H](O)[C@@H](O)[C@H](O)[C@H]1O)OC([*])=O

The same reaction in each source database:
- BiGG EX_pail_hs_e (Exchange of 1-Phosphatidyl-1D-Myo-Inositol): Phosphatidylinositol (homo sapiens) [model boundary] = Phosphatidylinositol (homo sapiens) [extracellular]
- BiGG HMR_0467 (HMR 0467): Phosphatidylinositol (homo sapiens) [endoplasmic reticulum] = Phosphatidylinositol (homo sapiens) [cytosol]
- BiGG PAIL_HStn (Phosphatidylinositol nuclear transport (diffusion)): Phosphatidylinositol (homo sapiens) [nucleus] = Phosphatidylinositol (homo sapiens) [cytosol]
- BiGG PAIL_hs_SECt (Transport of 1-Phosphatidyl-1D-Myo-Inositol): Phosphatidylinositol (homo sapiens) [extracellular] = Phosphatidylinositol (homo sapiens) [cytosol]
